REDIC1 (Homo sapiens): relations recorded in Comparative Toxicogenomics Database

REDIC1 is affected by benzo[a]pyrene [PMID 27901495]; bisphenol A [PMID 31601247]; bisphenol F [PMID 31601247]; fulvestrant [PMID 31601247]; malathion [PMID 37047231]; permethrin [PMID 37047231].